Coenzyme A biosynthesis in Dehalococcoides mccartyi (strain ATCC BAA-2266 / KCTC 15142 / 195) (Dehalococcoides ethenogenes (strain 195))

Class: Cofactor biosynthesis

Sub-pathway: CoA from (R)-pantothenate
Step 1 of 5: Type III pantothenate kinase, gene coaX (DET0428), UniProt Q3Z9C7, EC 2.7.1.33
  (R)-pantothenate + ATP = (R)-4'-phosphopantothenate + ADP + H(+) [RHEA:16373]
  Cofactors: NH4(+), K(+)
  Location: Cytoplasm
  Evidence for the pathway: by sequence model
Step 4 of 5: Phosphopantetheine adenylyltransferase, gene coaD (DET0190), UniProt Q3ZA11, EC 2.7.7.3
  (R)-4'-phosphopantetheine + ATP + H(+) = 3'-dephospho-CoA + diphosphate [RHEA:19801]
  Cofactors: Mg(2+)
  Location: Cytoplasm
  Evidence for the pathway: by sequence model
Step 5 of 5: Dephospho-CoA kinase, gene coaE (DET1323), UniProt Q3Z6W5, EC 2.7.1.24
  3'-dephospho-CoA + ATP = ADP + CoA + H(+) [RHEA:18245]
  Location: Cytoplasm
  Function: Catalyzes the phosphorylation of the 3'-hydroxyl group of dephosphocoenzyme A to form coenzyme A.
  Evidence for the pathway: by sequence model
